Lipid IV(A) biosynthesis in Rhizobium etli (strain ATCC 51251 / DSM 11541 / JCM 21823 / NBRC 15573 / CFN 42)

Class: Glycolipid biosynthesis

Sub-pathway: lipid IV(A) from (3R)-3-hydroxytetradecanoyl-[acyl-carrier-protein] and UDP-N-acetyl-alpha-D-glucosamine
Step 1 of 6: Acyl-[acyl-carrier-protein]--UDP-N-acetylglucosamine O-acyltransferase, gene lpxA (RHE_CH01923), UniProt Q2K8X7, EC 2.3.1.129
  a (3R)-hydroxyacyl-[ACP] + UDP-N-acetyl-alpha-D-glucosamine = a UDP-3-O-[(3R)-3-hydroxyacyl]-N-acetyl-alpha-D-glucosamine + holo-[ACP] [RHEA:67812]
  Location: Cytoplasm
  Function: Involved in the biosynthesis of lipid A, a phosphorylated glycolipid that anchors the lipopolysaccharide to the outer membrane of the cell.
  Evidence for the pathway: by sequence model
Step 6 of 6: Tetraacyldisaccharide 4'-kinase, gene lpxK (RHE_CH00846), UniProt Q2KBX9, EC 2.7.1.130
  a lipid A disaccharide + ATP = a lipid IVA + ADP + H(+) [RHEA:67840]
  Function: Transfers the gamma-phosphate of ATP to the 4'-position of a tetraacyldisaccharide 1-phosphate intermediate (termed DS-1-P) to form tetraacyldisaccharide 1,4'-bis-phosphate (lipid IVA).
  Evidence for the pathway: by sequence model
